Organism: Homo sapiens

Complexes listed under this subunit:
[this subunit] x2, ACAD9 x2 [PDB; PDB:8phe]
Mitochondrial complex I intermediate assembly (MCIA) complex: TMEM126B, TMEM186, [this subunit], COA1, ACAD9, NDUFAF1 [ComplexPortal; PMID 32320651, 14755292]

Subunit: ECSIT